hhex (ZFIN:ZDB-GENE-980526-299)
Organism: Danio rerio
Type: Gene Ontology causal activity model

Annotated activities:
- hhex acts causally upstream of or within thyroid gland development [mutant phenotype: PMID 14568547]
- hhex acts causally upstream of or within lymphangiogenesis [mutant phenotype: PMID 30006544]
- hhex acts causally upstream of or within exocrine pancreas development [mutant phenotype: PMID 26963759]
- hhex acts causally upstream of or within sprouting angiogenesis [mutant phenotype: PMID 30006544]
- hhex acts causally upstream of or within regulation of organ growth [mutant phenotype: PMID 14568547]
- hhex acts causally upstream of or within liver development [mutant phenotype: PMID 12633865]
- hhex acts causally upstream of or within positive regulation of endothelial cell differentiation [mutant phenotype: PMID 11003831]
- hhex acts causally upstream of or within heart development [mutant phenotype: PMID 14568547]